# pbpI to yrrS operon

Organism: Bacillus subtilis 168
Source: SubtiWiki

Genes in order:
1. pbpI (BSU_27310): penicillin-binding protein 4b
2. yrrS (BSU_27300)

Sigma factor: sigE, sigF
